Relations of Homo sapiens VAV2 in Comparative Toxicogenomics Database, through Pathway Commons
This database curates links between chemicals and genes. Its gene-to-gene pairs are inferred by rule, often only because both genes are linked to the same chemical, so the cited papers may not show a direct effect.

VAV2 has its expression controlled by NAT10 [PMID 35877022]; TGFB1 [PMID 30165855].
VAV2 has its state changed by ABCB1 [PMID 25728017, 28903495]; ALAD [PMID 16341691, 19515364, 20510440, 28903495, 30025905, 30081045]; ALDH2 [PMID 28212632, 28903495]; AQP7 [PMID 11972053, 32406909]; AQP9 [PMID 11972053, 19341753, 32406909]; AS3MT [PMID 28537708, 32406909]; BACH1 [PMID 28903495, 36096218]; CTSL [PMID 23968587, 32406909]; GCLM [PMID 25728017, 28903495]; GSTO1 [PMID 16930657, 32406909]; GSTT1 [PMID 25728017, 28903495]; HECTD4 [PMID 28212632, 28903495]; MT2A [PMID 22005883, 28903495]; MYL2 [PMID 28212632, 28903495]; PNP [PMID 12928150, 19248796, 32406909]; SLC11A2 [PMID 25483413, 28903495]; SLC4A7 [PMID 17687451, 28903495]; SLCO1B1 [PMID 16479312, 32406909]; STIM1 [PMID 24953315, 28903495]; TGFB1; TRPC1 [PMID 24953315, 28903495]; VDR [PMID 19515364, 20692022, 23433214, 28903495].
VAV2 is affected by (-)-epigallocatechin 3-gallate [PMID 22079256]; 17beta-estradiol [PMID 30165855]; 4,4'-sulfonyldiphenol [PMID 31601247]; Aflatoxin B2 alpha [PMID 30157460]; Arsenic [PMID 25304211]; FR900359 [PMID 37730182]; N(alpha)-methyl-L-tryptophan [PMID 31054353]; Tubeimoside II [PMID 33412154]; aflatoxin B1 [PMID 30157460]; aristolochic acid A [PMID 33212167]; arsenite(3-) [PMID 32406909]; benzo[a]pyrene [PMID 20064835, 30157460]; benzo[a]pyrene diol epoxide I [PMID 19150397]; benzo[e]pyrene [PMID 30157460]; bisphenol A [PMID 31601247]; caffeine [PMID 35688186]; doxorubicin [PMID 29803840]; fulvestrant [PMID 31601247]; ivermectin [PMID 32959892]; lead(0) [PMID 28903495]; methapyrilene [PMID 30157460]; methotrexate [PMID 17400583]; nickel sulfate [PMID 16780908]; paracetamol [PMID 26690555]; potassium chromate [PMID 22079256].
VAV2 is affected by quercetin [PMID 35688186]; trichostatin A [PMID 28542535]; valproic acid [PMID 23179753].
VAV2 is in a complex with G3BP1.